Deoxyuridine 5'-triphosphate nucleotidohydrolase, mitochondrial (DUT, UniProt P33316)

Organism: Homo sapiens
Cofactors: Magnesium
EC: 3.6.1.23

Function
This enzyme is involved in nucleotide metabolism: it produces dUMP, the immediate precursor of thymidine nucleotides and it decreases the intracellular concentration of dUTP so that uracil cannot be incorporated into DNA.

Reactions catalysed
Deoxyuridine triphosphate + Water => dUMP + Phosphate
5-Fluorodeoxyuridine triphosphate + Water => 5-Fluorodeoxyuridine monophosphate + Pyrophosphate